MNXR194056: reaction in the MetaNetX namespace

Reaction: AH2 (MNXM1105763) + cannabichromenate (MNXM8365) = A (MNXM35) + cannabigerolate (MNXM7146)
Not balanced or not checked.

The same reaction in each source database:
- Rhea 60432: cannabigerolate + A = cannabichromenate + AH2
